Enzyme: EPM2A
Organism: Homo sapiens
Modification: phosphorylation
Protein name: Laforin

Substrates and sites (the sources may list a subunit or partner of the modifying enzyme):
- GSK3B: Ser9 [SIGNOR; PMID 16959610]; Ser9 [SIGNOR; PMID 16959610]